GINsim logical model, repository Eirinits/psoKC2.0_model: PsoKC_v2 (part 2 of 2)

- MYC: levels 0-1. Myc proto-oncogene protein [1]  Role in psoriasis [2, 3]  Role in keratinocytes [4, 5, 6]  MYC is an IL6 target gene. PMID: 21159631, sentence: Analysis of the biological activity of this cytokine on epidermal keratinocytes revealed that IL-17 can promote keratinocyte proliferation via IL-6 signaling and this cascade is competent to activate Stat3. As noted above, c-myc is a target of Stat3 and the increased expression of this proto-oncogene upon treatment of keratinocytes with IL-17 verified that the IL-17/IL-6/Stat3 signaling cascade was operational [7].
- IFNB: levels 0-1. Interferon beta [5]  Role in keratinocytes [1, 2]  Role in psoriasis [1, 3]  PMID: 27438769, sentence: IFNβ secreted by activated KCs then further promotes activation and maturation of DCs and T cell stimulation [4].
- IL36G: levels 0-1. Interleukin-36 gamma [1]  sentence: TNF-α induces IL-36γ in psoriasis lesions, which in turn promote expression of AMP and chemokines recruiting neutrophils and Th17 cells, as well as interfere with terminal differentiation and cornification process of psoriatic epidermis [2]
- IFNA: levels 0-1. Interferon alpha [2]  PMID: 27438769, sentence: Type1 interferons (IFNα and IFNβ) are key cytokines induced during viral infection that influence both innate and adaptive antiviral host immune responses...Associations between chronic viral infections and the development of psoriasis have suggested that IFNα or IFNβ may play a role in initiating this disease [1]
- IL15: levels 0-1. Interleukin-15 [1]  PMID: 10925312, sentence: Remarkably, compared with nonlesional psoriatic skin and skin of healthy volunteers, lesional psoriatic epidermis showed high IL-15 protein expression in the epidermis and enhanced binding activity for IL-15....antagonizing the inhibitory effects of IL-15 on KC apoptosis deserves exploration as a novel therapeutic strategy in psoriasis management [2].
- SERPINB3_4: levels 0-1. Serpin B3 [1]  Serpin B4 [2]  PMID: 30054515, sentence: In our analysis, we identified a core set of psoriasis genes that are common to CP, SP, and HF. These genes include genes that are well known to be involved in psoriasis, including LCE3D, LCE3E, SERPINB4, and S100A7A, genes involved in activation and proliferation of keratinocytes, modulation of host immune response, and antimicrobial defense [3].  PMID: 32962824, sentence: SERPINB3/4 knockdown inhibits the secretion of inflammatory mediators in keratinocytes [4]
- WIF1: levels 0-1. Wnt inhibitory factor 1 [1]  PMID: 20376066, sentence: In contrast, expression of WIF1 mRNA, encoding a secreted antagonist of the Wnt proteins, was downregulated >10-fold in lesional skin, along with decreased WNT inhibitory factor (WIF)-1 immunostaining [2].   PMID: 31987884: Additionally, WIF1 is implicated in skin differentiation because it is expressed in nonproliferating keratinocytes (Michalczyk et al., 2018, Schlüter et al., 2013) and is downregulated in proliferating keratinocytes of psoriatic skin (Gudjonsson et al., 2010) [3].
- LOR: levels 0-1. LORICRIN [1]  Role in keratinocytes [2]  Role in psoriasis: "Markers of epidermal differentiation, including the proteins loricrin (LOR), filaggrin (FLG) and involucrin (IVL), are dysregulated in psoriatic skin" [3]

Logical rules
- TRAF6: level 1 if TRAF3IP2 and IRAK1; otherwise 0
   inputs: TRAF3IP2 (activates), IRAK1 (activates)
- TAK1: level 1 if TRAF6; otherwise 0
   inputs: TRAF6 (activates)
- IKBKB: level 1 if TRAF2 and RIPK1 and TAK1; otherwise 0
   inputs: TRAF2 (activates), TNFAIP3 (inhibits), TAK1 (activates), RIPK1 (activates)
- IkB: level 1 if (not IKBKB and NFKB) or VDR; otherwise 0
   inputs: IKBKB (inhibits), NFKB (activates), VDR (activates)
- NFKBIZ: level 1 if (STAT3 and NFKB) or IL17R; otherwise 0
   inputs: STAT3 (activates), IL17R (activates), NFKB (activates)
- NEMO: level 1 if TRAF6 and TAK1; otherwise 0
   inputs: TRAF6 (activates), TAK1 (activates)
- NFKB: level 1 if IKBKB and not NFKBIA and PRKACA; otherwise 0
   inputs: IkB (inhibits), IKBKB (activates), PRKACA (activates)
- TNFAIP3: level 1 if NFKB; otherwise 0
   inputs: NFKB (activates)
- P38: level 1 if PRKCA or IL22R or IFNGR or TAK1 or SOCS1 or SOCS3; otherwise 0
   inputs: IFNGR (activates), PRKCA (activates), SOCS3 (activates), TAK1 (activates), IL22R (activates), SOCS1 (activates)
- ERK1_2: level 1 if (TAK1 or MEK1_2 or IL22R or SOCS1 or SOCS3 or EGFR) and not VDR; otherwise 0
   inputs: MEK1_2 (activates), SOCS3 (activates), TAK1 (activates), VDR (inhibits), IL22R (activates), SOCS1 (activates), EGFR (activates)
- JNK: level 1 if TAK1 or SOCS3 or IL22R; otherwise 0
   inputs: SOCS3 (activates), TAK1 (activates), IL22R (activates)
- MNK1: level 1 if P38; otherwise 0
   inputs: P38 (activates)
- PIK3R1: level 1 if IL22R or EP4 or EGFR or IFNAR; otherwise 0
   inputs: EP4 (activates), IL22R (activates), IFNAR (activates), EGFR (activates)
- PDPK1: level 1 if PIK3R1; otherwise 0
   inputs: PIK3R1 (activates)
- Akt1/2: level 1 if PDPK1 or SOCS1 or SOCS3 or SRC; otherwise 0
   inputs: SRC (activates), PDPK1 (activates), SOCS3 (activates), SOCS1 (activates)
- PRKCA: level 1 if PDPK1 or PLCG1; otherwise 0
   inputs: PDPK1 (activates), PLCG1 (activates)
- AP1: level 1 if P38 or ERK1_2 or JNK or AKT; otherwise 0
   inputs: Akt1/2 (activates), ERK1_2 (activates), JNK (activates), P38 (activates)
- CREB1: level 1 if (ERK1_2 and AKT and PRKACA) or (P38 and AKT and PRKACA); otherwise 0
   inputs: Akt1/2 (activates), ERK1_2 (activates), P38 (activates), PRKACA (activates)
- PLCG1: level 1 if IFNGR or VDR or EP3 or EP1; otherwise 0
   inputs: IFNGR (activates), EP3 (activates), EP1 (activates), VDR (activates)
- PRKACA: level 1 if (EP2 or EP4) and not EP3; otherwise 0
   inputs: EP3 (inhibits), EP4 (activates), EP2 (activates)
- RIPK1: level 1 if FADD; otherwise 0
   inputs: FADD (activates)
- TRADD: level 1 if TNFRSF1A; otherwise 0
   inputs: TNFRSF1A (activates)
- TRAF2: level 1 if TRADD; otherwise 0
   inputs: TRADD (activates)
- FADD: level 1 if TRADD; otherwise 0
   inputs: TRADD (activates)
- CASP8: level 1 if not CFLAR and not ERK1_2; otherwise 0
   inputs: ERK1_2 (inhibits), CFLAR (inhibits)
- CFLAR: level 1 if NFKB; otherwise 0
   inputs: NFKB (activates)
- IL8: level 1 if (STAT3 and NFKB) or CREB1; otherwise 0
   inputs: STAT3 (activates), CREB1 (activates), NFKB (activates)
- IL6: level 1 if CREB1 or NFKB or STAT3; otherwise 0
   inputs: STAT3 (activates), CREB1 (activates), NFKB (activates)
- BAD: level 1 if not AKT or not ERK1_2; otherwise 0
   inputs: Akt1/2 (inhibits), ERK1_2 (inhibits)
- BCL2: level 1 if (STAT3 or NFKB) and not BAD; otherwise 0
   inputs: STAT3 (activates), NFKB (activates), BAD (inhibits)
- p21: level 1 if (not MYC and not ERK1_2) or VDR; otherwise 0
   inputs: ERK1_2 (inhibits), MYC (inhibits), VDR (activates)
- CCND1: level 1 if (STAT3 or NFKB) and not VDR; otherwise 0
   inputs: STAT3 (activates), NFKB (activates), VDR (inhibits)
- STAT1: level 1 if ((JAK1 and TYK2) or IFNGR or SRC) and not VDR; otherwise 0
   inputs: IFNGR (activates), SRC (activates), TYK2 (activates), VDR (inhibits), JAK1 (activates)
- IL36A: level 1 if NFKB; otherwise 0
   inputs: NFKB (activates)
- CEBP: level 1 if TRAF3IP2; otherwise 0
   inputs: TRAF3IP2 (activates)
- IL19: level 1 if STAT3 and NFKBIZ; otherwise 0
   inputs: NFKBIZ (activates), STAT3 (activates)
- STAT3: level 1 if (IL17R or EGFR or (JAK1 and TYK2) or IRAK1 or SRC or not SIRT1) and not VDR; otherwise 0
   inputs: SRC (activates), SIRT1 (inhibits), TYK2 (activates), IL17R (activates), IRAK1 (activates), VDR (inhibits), JAK1 (activates), EGFR (activates)
- SOCS3: level 1 if STAT3; otherwise 0
   inputs: STAT3 (activates)
- SOCS1: level 1 if IRF1 or STAT3; otherwise 0
   inputs: STAT3 (activates), IRF1 (activates)
- SIRT1: level 1 if not STAT1; otherwise 0
   inputs: STAT1 (inhibits)
- AA: level 1 if cPLA2a; otherwise 0
   inputs: cPLA2a (activates)
- cPLA2a: level 1 if (ERK1_2 or P38 or JNK or MNK1 or NFKB or JAK1) and PRKCA; otherwise 0
   inputs: PRKCA (activates), NFKB (activates), ERK1_2 (activates), JNK (activates), MNK1 (activates), P38 (activates), JAK1 (activates)
- PTGS2: level 1 if NFKB or CEBP or STAT3 or IRF1; otherwise 0
   inputs: STAT3 (activates), NFKB (activates), CEBP (activates), IRF1 (activates)
- PGE2: level 1 if COX2 and AA; otherwise 0
   inputs: PTGS2 (activates), AA (activates)
- PGI2: level 1 if COX2 and AA; otherwise 0
   inputs: PTGS2 (activates), AA (activates)
- EGR1: level 1 if ERK1_2 and not VDR; otherwise 0
   inputs: ERK1_2 (activates), VDR (inhibits)
- ALOX5: level 1 if EGR1 and SP1; otherwise 0
   inputs: SP1 (activates), EGR1 (activates)
- LTB4: level 1 if AA and ALOX5; otherwise 0
   inputs: ALOX5 (activates), AA (activates)
- SP1: level 1 if IFNGR; otherwise 0
   inputs: IFNGR (activates)
- ALOX12: level 1 if SP1; otherwise 0
   inputs: SP1 (activates)
- HETE12: level 1 if ALOX12 and AA; otherwise 0
   inputs: ALOX12 (activates), AA (activates)
- PPARD: level 1 if HETE12 or PGI2; otherwise 0
   inputs: HETE12 (activates), PGI2 (activates)
- TRAF3IP2: level 1 if IL17R; otherwise 0
   inputs: IL17R (activates)
- KRT1: level 1 if not IL22R or VDR; otherwise 0
   inputs: VDR (activates), IL22R (inhibits)
- Filaggrin: level 1 if STAT1 and not ERK1_2 and not P38 and not IL22R and VDR; otherwise 0
   inputs: ERK1_2 (inhibits), STAT1 (activates), P38 (inhibits), VDR (activates), IL22R (inhibits)
- CALML5: level 1 if not IL22R; otherwise 0
   inputs: IL22R (inhibits)
- CXCL3: level 1 if STAT3; otherwise 0
   inputs: STAT3 (activates)
- IFNG: level 1 if STAT1; otherwise 0
   inputs: STAT1 (activates)
- IL12: level 1 if STAT1; otherwise 0
   inputs: STAT1 (activates)
- TNFa: level 1 if CREB1 or EGR1 or NFKB; otherwise 0
   inputs: EGR1 (activates), CREB1 (activates), NFKB (activates)
- IL1B: level 1 if (STAT1 or NFKB) and NLRP3; otherwise 0
   inputs: NLRP3 (activates), NFKB (activates), STAT1 (activates)
- CCL2: level 1 if NFKB or STAT1; otherwise 0
   inputs: NFKB (activates), STAT1 (activates)
- CCL5: level 1 if NFKB or STAT1; otherwise 0
   inputs: NFKB (activates), STAT1 (activates)
- CCL20: level 1 if STAT3; otherwise 0
   inputs: STAT3 (activates)
- CXCL1: level 1 if NFKB or STAT3 or CEBP; otherwise 0
   inputs: STAT3 (activates), NFKB (activates), CEBP (activates)
- CXCL2: level 1 if NFKB; otherwise 0
   inputs: NFKB (activates)
- CXCL5: level 1 if STAT3 or CEBP; otherwise 0
   inputs: STAT3 (activates), CEBP (activates)
- EGFR: level 1 if EP2 or IL17R; level 1 if not VDR; otherwise 0
   inputs: IL17R (activates), EP2 (activates), VDR (inhibits)
- EP2_g: level 1 if not STAT3 or SP1; otherwise 0
   inputs: SP1 (activates), STAT3 (inhibits)
- EP4_g: level 1 if NFKB and STAT3; otherwise 0
   inputs: STAT3 (activates), NFKB (activates)
- S100A7: level 1 if AP1; otherwise 0
   inputs: AP1 (activates)
- S100A8: level 1 if STAT3; otherwise 0
   inputs: STAT3 (activates)
- S100A9: level 1 if STAT3; otherwise 0
   inputs: STAT3 (activates)
- DEFB4A: level 1 if NFKB and NFKBIZ; otherwise 0
   inputs: NFKBIZ (activates), NFKB (activates)
- HBEGF: level 1 if NFKB; otherwise 0
   inputs: NFKB (activates)
- CSF3: level 1 if NFKB and NFKBIZ; otherwise 0
   inputs: NFKBIZ (activates), NFKB (activates)
- CCL7: level 1 if SP1; otherwise 0
   inputs: SP1 (activates)
- FOXO3: level 1 if not AKT; otherwise 0
   inputs: Akt1/2 (inhibits)
- IL23: level 1 if NFKB; otherwise 0
   inputs: NFKB (activates)
- JAK1: level 1 if IFNAR or IL22R or IL6ST; otherwise 0
   inputs: IL6ST (activates), IL22R (activates), IFNAR (activates)
- TYK2: level 1 if IFNAR or IL22R or IL6ST; otherwise 0
   inputs: IL6ST (activates), IL22R (activates), IFNAR (activates)
- STAT2: level 1 if JAK1 and TYK2; otherwise 0
   inputs: TYK2 (activates), JAK1 (activates)
- ISGF3: level 1 if STAT1 and STAT2 and IRF9 and cPLA2a; otherwise 0
   inputs: STAT1 (activates), IRF9 (activates), STAT2 (activates), cPLA2a (activates)
- IRF9: level 1 if STAT1; otherwise 0
   inputs: STAT1 (activates)
- ISG15: level 1 if IRF1 and ISGF3; otherwise 0
   inputs: ISGF3 (activates), IRF1 (activates)
- IFI6: level 1 if IRF1 and ISGF3; otherwise 0
   inputs: ISGF3 (activates), IRF1 (activates)
- IRF1: level 1 if STAT1 or STAT2; otherwise 0
   inputs: STAT1 (activates), STAT2 (activates)
- OAS2: level 1 if ISGF3; otherwise 0
   inputs: ISGF3 (activates)
- OASL: level 1 if ISGF3; otherwise 0
   inputs: ISGF3 (activates)
- MX1: level 1 if ISGF3 or IRF1; otherwise 0
   inputs: ISGF3 (activates), IRF1 (activates)
- RSAD2: level 1 if ISGF3 or IRF1; otherwise 0
   inputs: ISGF3 (activates), IRF1 (activates)
- NLRP3: level 1 if NFKB or ISGF3; otherwise 0
   inputs: ISGF3 (activates), NFKB (activates)
- CXCL11: level 1 if NFKB or STAT1; otherwise 0
   inputs: NFKB (activates), STAT1 (activates)
- MYD88: level 1 if IL36R or IL1R1; otherwise 0
   inputs: IL1R1 (activates), IL36R (activates)
- IL1RAP: level 1 if IL36R or IL1R1; otherwise 0
   inputs: IL1R1 (activates), IL36R (activates)
- IRAK1: level 1 if IRAK4 and MYD88 and not TOLLIP; otherwise 0
   inputs: TOLLIP (inhibits), MYD88 (activates), IRAK4 (activates)
- IRAK4: level 1 if MYD88; otherwise 0
   inputs: MYD88 (activates)
- TOLLIP: level 1 if not IL1RAP; otherwise 0
   inputs: IL1RAP (inhibits)
- PELI1: level 1 if IRAK1; otherwise 0
   inputs: IRAK1 (activates)
- BIRC3: level 1 if PELI1 or NFKB; otherwise 0
   inputs: NFKB (activates), PELI1 (activates)
- ICAM1: level 1 if STAT1 or NFKB; otherwise 0
   inputs: NFKB (activates), STAT1 (activates)
- S100A12: level 1 if STAT3; otherwise 0
   inputs: STAT3 (activates)
- NOS2: level 1 if STAT1 or (NFKB and not STAT1); otherwise 0
   inputs: NFKB (activates), STAT1 (activates)
- KRT6: level 1 if AP1 and NFKB; otherwise 0
   inputs: AP1 (activates), NFKB (activates)
- DEFB3: level 1 if STAT3 or NFKB or STAT1; otherwise 0
   inputs: STAT3 (activates), NFKB (activates), STAT1 (activates)
- CCL3: level 1 if NFKB or STAT1; otherwise 0
   inputs: NFKB (activates), STAT1 (activates)
- S100A7A: level 1 if AP1 and not VDR; otherwise 0
   inputs: AP1 (activates), VDR (inhibits)
- LCN2: level 1 if NFKBIZ; otherwise 0
   inputs: NFKBIZ (activates)
- IL6ST: level 1 if IL6R; otherwise 0
   inputs: IL6R (activates)
- SHC1: level 1 if IL6ST or (EGFR and SRC); otherwise 0
   inputs: IL6ST (activates), SRC (activates), EGFR (activates)
- SRC: level 1 if PRKACA; otherwise 0
   inputs: PRKACA (activates)
- BRAF: level 1 if SHC1; otherwise 0
   inputs: SHC1 (activates)
- MEK1_2: level 1 if RIPK1 or PDPK1 or BRAF; otherwise 0
   inputs: PDPK1 (activates), BRAF (activates), RIPK1 (activates)
- TIMP1: level 1 if STAT3; otherwise 0
   inputs: STAT3 (activates)
- MYC: level 1 if STAT3; otherwise 0
   inputs: STAT3 (activates)
- IFNB: level 1 if NFKB and IRF1; otherwise 0
   inputs: NFKB (activates), IRF1 (activates)
- IL36G: level 1 if NFKB; otherwise 0
   inputs: NFKB (activates)
- IFNA: level 1 if IRF1; otherwise 0
   inputs: IRF1 (activates)
- IL15: level 1 if AKT or ERK1_2; otherwise 0
   inputs: Akt1/2 (activates), ERK1_2 (activates)
- SERPINB3_4: level 1 if STAT3; otherwise 0
   inputs: STAT3 (activates)
- WIF1: level 1 if not (IL1R1 or SP1); otherwise 0
   inputs: SP1 (inhibits), IL1R1 (inhibits)
- LOR: level 1 if (VDR and not STAT3) or (VDR and not CREB1); otherwise 0
   inputs: STAT3 (inhibits), CREB1 (inhibits), VDR (activates)